Organism: Homo sapiens
Source: OmniPath, functional category of intercellular communication

Members (31):
, APCS, CD163, CD59, CRP, DMBT1, LGALS1, LGALS12, LGALS13, LGALS14, LGALS16, LGALS2, LGALS3, LGALS4, LGALS7B, LGALS8, LGALS9, LGALS9B, LGALS9C, LYPD8, MPTX1, NPTX2, PGLYRP1, PGLYRP2, PGLYRP3, PGLYRP4, PTX3, PTX4, SLURP1, SSC4D, SSC5D

Category: secreted receptor